Caption: Terpenoid metabolism in engineered tobacco trichomes for triterpene production in plastids. The gray pathway represents the normal biosynthetic route for triterpenes and sterols. The enzymes are targeted to directly produce the triterpenes in the plastids. Overexpressed enzymes are denoted in dark blue. New products deriving from the engineering metabolism are denoted in light blue. The sinking plastidial isoprenoid pool might provoke undesirable consequences. Potentially affected metabolites are denoted in orange. ABA, Abscisic acid; CYP450, cytochrome P450; FDS, farnesyl diphosphate synthase; FPP, farnesyl diphosphate; GGPP, geranylgeranyl diphosphate; GPP, geranyl diphosphate; OSC, 2,3-oxidosqualene cyclase; SQE, squalene epoxidase; SQS, squalene synthase.
Paper: Plant Glandular Trichomes: Natural Cell Factories of High Biotechnological Interest. Alexandre Huchelmann, et al. Plant Physiol. 2017 Sep;175(1):6-22. PMC5580781, F5
Pathway figure: Terpenoid metabolism in engineered tobacco trichomes for triterpene production in plastids
